Pathway: UDP-N-acetyl-alpha-D-glucosamine biosynthesis
Organism: Koribacter versatilis (strain Ellin345)

Class: Nucleotide-sugar biosynthesis

Sub-pathway: N-acetyl-alpha-D-glucosamine 1-phosphate from alpha-D-glucosamine 6-phosphate (route II)
Step 2 of 2: Bifunctional protein GlmU, gene glmU (Acid345_1714), UniProt Q1IQY5, EC 2.7.7.23, 2.3.1.157
  alpha-D-glucosamine 1-phosphate + acetyl-CoA = N-acetyl-alpha-D-glucosamine 1-phosphate + CoA + H(+) [RHEA:13725]
  N-acetyl-alpha-D-glucosamine 1-phosphate + UTP + H(+) = UDP-N-acetyl-alpha-D-glucosamine + diphosphate [RHEA:13509]
  Cofactors: Mg(2+)
  Location: Cytoplasm
  Evidence for the pathway: by sequence model

Sub-pathway: UDP-N-acetyl-alpha-D-glucosamine from N-acetyl-alpha-D-glucosamine 1-phosphate
Step 1 of 1: Bifunctional protein GlmU, gene glmU (Acid345_1714), UniProt Q1IQY5, EC 2.7.7.23, 2.3.1.157
  alpha-D-glucosamine 1-phosphate + acetyl-CoA = N-acetyl-alpha-D-glucosamine 1-phosphate + CoA + H(+) [RHEA:13725]
  N-acetyl-alpha-D-glucosamine 1-phosphate + UTP + H(+) = UDP-N-acetyl-alpha-D-glucosamine + diphosphate [RHEA:13509]
  Cofactors: Mg(2+)
  Location: Cytoplasm
  Function: Catalyzes the last two sequential reactions in the de novo biosynthetic pathway for UDP-N-acetylglucosamine (UDP-GlcNAc). The C-terminal domain catalyzes the transfer of acetyl group from acetyl coenzyme A to glucosamine-1-phosphate (GlcN-1-P) to produce N-acetylglucosamine-1-phosphate (GlcNAc-1-P), which is converted into UDP-GlcNAc by the transfer of uridine 5-monophosphate (from uridine 5-triphosphate), a reaction catalyzed by the N-terminal domain.
  Evidence for the pathway: by sequence model
